Lomustine Action Pathway (SMP0126615)

Organism: Homo sapiens
Category: Drug Action

Summary
Lomustine is an alkylating drug from the nitrosourea type. It is indicated in the treatment of primary and metastatic brain tumors and brain neoplasm. This drug can also be used in the treatment of refractory or relapsed Hodgkin's disease, as a secondary therapy. Lomustine goes through many reactions in the cell, its metabolites alkylate the DNA (transfers the chloroethyl group of lomustine to the O6 methyl of guanine) and cause interstrand and intrastrand cross-linkings at the O6 position of the guanine bases. This results in the inhibition of DNA synthesis. Furthermore, this blocks the proliferation of the cancerous cell, thus the cell goes through apoptosis. The drug is also metabolized to carbamyolating compounds, which will exhibit a certain cytotoxicity through their actions on proteins. It is believed that, in general, nitrosoureas are metabolized to beta-chloroethanol (alkylating agent) and alkylisocyanate (carbamoylating agent). This drug is administered as an oral tablet/capsule.

Compounds and other labels in the diagram
Apoptosis; Guanine; Lomustine; Protein

References
PMID 29126136, PMID 17146474, PMID 11007934, PMID 995062